Caption: Data flow diagram illustrating the relationship between the operational data store (ODS, in bold), the pathway and analysis engine, the carcinoma of the prostate visualization and interpretation system (CaP VIS), and other interactions including lookup databases (DB) for International Classification of Diseases (ICD) and OPCS (Office of Population Censuses and Surveys) coding. The two main processes that feed information into the CaP VIS system are enumerated. The pathways data follows steps 1a to 5a, while other information follows steps 1b to 3b. Secondary processes are highlighted with dotted lines.
Paper: Building Data-Driven Pathways From Routinely Collected Hospital Data: A Case Study on Prostate Cancer. Joao H Bettencourt-Silva, et al. JMIR Med Inform. 2015 Jul-Sep;3(3):e26. PMC4526987, F3
Pathway figure: Building Data-Driven Pathways From Routinely Collected Hospital Data: A Case Study on Prostate Cancer
